Regulon: YdcR regulon
Species: Vibrio vulnificus CMCP6
Database: RegPrecise 3
Regulator family: GntR/MocR
Regulator locus tag: VV1_2252
Regulog: YdcR - Vibrionales
Regulator type: Transcription factor
Size: 2 genes in 2 operons
Method: comparative genomics reconstruction; positions are relative to the first gene's start codon

Regulated operons:
Operon VV1_2253
  Site: AACTGATTAGGGATT-(9)-AACTGTGCCTGTAGA at -92 (score 7.2)
  VV1_2253: hypothetical protein
Operon COG0348
  Site: CACTGTTCAGCGAAA-(9)-AATTGTCCTGCTTTT at -224 (score 5.7)
  COG0348 (VV1_1038): Polyferredoxin
